# Etafedrine hydrochloride (USAN)
KEGG drug D04072
Also called: Nethamine (TN)

## Properties
* Formula: C12H19NO. HCl
* Exact mass: 229.1233
* Mol weight: 229.74

## Efficacy
* Bronchodilator, beta2-Adrenergic receptor agonist

## Targets
* ADRB2

## Pathways of the targets
* Calcium signaling pathway (hsa04020)
* cAMP signaling pathway (hsa04024)
* Neuroactive ligand-receptor interaction (hsa04080)

## Classification
* Target-based classification of drugs > G Protein-coupled receptors > Rhodopsin family > Adrenaline > ADRB2

## Cross-references
* CAS: 5591-29-7
* PubChem: 47206028
* LigandBox: D04072
* J-GLOBAL: J244.718E
